GABRA6
Type: protein
Organism: Homo sapiens
Identifier: Q16445
Protein name: Gamma-aminobutyric acid receptor subunit alpha-6

Targets:
1. GABRA6 is a component of GABA-A (a6-b1-g2) receptor (complex). PMID 18790874
2. GABRA6 is a component of GABA-A (a6-b2-d) receptor (complex). PMID 18790874
3. GABRA6 is a component of GABA-A (a6-b3-d) receptor (complex). PMID 18790874